Enzyme: Deleted entry
EC 1.1.1.249
Class: Oxidoreductases > Acting on the CH-OH group of donors > With NAD+ or NADP+ as acceptor

Comment
- Deleted entry: Provisional entry deleted. Revised and reinstated as EC 2.5.1.46 deoxyhypusine synthase

History
- EC 1.1.1.249 provisional version created 1999, deleted 1999 (reinstated 2001 as EC 2.5.1.46)
